L-isoleucine biosynthesis in Polynucleobacter asymbioticus (strain DSM 18221 / CIP 109841 / QLW-P1DMWA-1) (Polynucleobacter necessarius subsp. asymbioticus)

Class: Amino-acid biosynthesis

Sub-pathway: L-isoleucine from 2-oxobutanoate
Step 2 of 4: Ketol-acid reductoisomerase (NADP(+)), gene ilvC (Pnuc_1061), UniProt A4SXR3, EC 1.1.1.86
  (2R)-2,3-dihydroxy-3-methylbutanoate + NADP(+) = (2S)-2-acetolactate + NADPH + H(+) [RHEA:22068]
  (2R,3R)-2,3-dihydroxy-3-methylpentanoate + NADP(+) = (S)-2-ethyl-2-hydroxy-3-oxobutanoate + NADPH + H(+) [RHEA:13493]
  Cofactors: Mg(2+)
  Evidence for the pathway: by sequence model
Step 3 of 4: Dihydroxy-acid dehydratase, gene ilvD (Pnuc_0680), UniProt A4SWN4, EC 4.2.1.9
  (2R)-2,3-dihydroxy-3-methylbutanoate => 3-methyl-2-oxobutanoate + H2O [RHEA:24809]
  (2R,3R)-2,3-dihydroxy-3-methylpentanoate => (S)-3-methyl-2-oxopentanoate + H2O [RHEA:27694]
  Cofactors: [2Fe-2S] cluster, Mg(2+)
  Function: Functions in the biosynthesis of branched-chain amino acids. Catalyzes the dehydration of (2R,3R)-2,3-dihydroxy-3-methylpentanoate (2,3-dihydroxy-3-methylvalerate) into 2-oxo-3-methylpentanoate (2-oxo-3-methylvalerate) and of (2R)-2,3-dihydroxy-3-methylbutanoate (2,3-dihydroxyisovalerate) into 2-oxo-3-methylbutanoate (2-oxoisovalerate), the penultimate precursor to L-isoleucine and L-valine, respectively.
  Evidence for the pathway: by sequence model
